Ortholog: Rho GTPase-activating protein 44
KEGG ortholog K21067
Symbol: ARHGAP44, RICH2

[Functional classification]
- KEGG Orthology (KO) > Brite Hierarchies > Protein families: genetic information processing > Membrane trafficking
- Membrane trafficking > Others > Rho GTPase associated proteins > Rho GTPase-activating proteins

[Genes in model organisms]
- Homo sapiens (human): ARHGAP44
- Mus musculus (house mouse): Arhgap44
- Rattus norvegicus (rat): Arhgap44
- Danio rerio (zebrafish): arhgap44b, arhgap44a

[Cross-references]
- GO: 0005096

[References]
- Raynaud F et al. Shank3-Rich2 interaction regulates AMPA receptor recycling and synaptic long-term potentiation. J Neurosci 33:9699-715 (2013) doi:10.1523/JNEUROSCI.2725-12.2013
